A drug

Properties
Formula: C30H34N8
Exact mass: 506.2906
Mol weight: 506.64

Efficacy
Antineoplastic, Receptor tyrosine kinase inhibitor

Targets
AXL

Interactions
DDI search

Class
Antineoplastic
DG01918  Tyrosine kinase inhibitor
DG01917  Receptor tyrosine kinase inhibitor

Name of this drug: Bemcentinib (USAN/INN)
KEGG drug D11438

Classification
Drug groups > Antineoplastic > DG01918  Tyrosine kinase inhibitor > DG01917  Receptor tyrosine kinase inhibitor
Target-based classification of drugs > Protein kinases > Receptor tyrosine kinases (RTK) > AXL family > AXL

Cross-references
CAS: 1037624-75-1
PubChem: 384585415
PDB-CCD: Q8U[PDBj]
